Reaction: (9Z)-octadecenoyl-CoA (MNXM1364155) + Lysophosphatidic acid (homo sapiens, C18:1) (MNXM147502) = Phosphatidic acid (homo sapiens, C18:1, C18:1) (MNXM146431) + CoA (MNXM727276)
Not balanced or not checked.

The same reaction in each source database:
- BiGG: Coenzyme A + Phosphatidic acid (homo sapiens, C18:1, C18:1) = Octadecenoyl-CoA (n-C18:1CoA) + Lysophosphatidic acid (homo sapiens, C18:1)

Names: 1-acylglycerol-3-phosphate O-acyltransferase 1 (C18:1,C18:1)

Source identifiers: BiGG AGPAT1_18_1_18_3
MetaNetX MNXR95594
